TRIP13 (Homo sapiens): relations recorded in Comparative Toxicogenomics Database
Gene-to-gene relations here were derived automatically, often by joining two papers through a shared chemical. They need not mean that one gene acts on the other.

TRIP13 has its expression controlled by PIK3CA [PMID 20453058]; PPARA [PMID 19710929].
TRIP13 has its state changed by OGA.
TRIP13 is affected by (-)-epigallocatechin 3-gallate [PMID 22079256]; 17beta-estradiol [PMID 16474171, 19167446]; 2,3,7,8-tetrachlorodibenzodioxine [PMID 22574217]; 2,3-dimethoxynaphthalene-1,4-dione [PMID 17547211]; 2-palmitoylglycerol [PMID 37199045]; 4,4'-sulfonyldiphenol [PMID 27685785, 34358928]; Arsenic Trioxide [PMID 17547211]; Dasatinib [PMID 20579391]; Enterolactone [PMID 19167446]; Lasiocarpine [PMID 32234424]; Mercury [PMID 17547211]; N-Nitrosopyrrolidine [PMID 32234424]; Resveratrol [PMID 19167446]; Zinc deficiency [PMID 22171008]; acrolein [PMID 32699268]; acrylamide [PMID 32763439]; aflatoxin B1 [PMID 20106945]; all-trans-retinoic acid [PMID 33167477]; alpha-pinene [PMID 32699268]; atrazine [PMID 22378314]; azathioprine [PMID 22623647]; benzo[a]pyrene [PMID 20713471, 32234424]; benzo[a]pyrene diol epoxide I [PMID 20382639]; bis(2-chloroethyl) sulfide [PMID 25102026]; bisphenol A [PMID 16474171, 25181051, 29027980, 29275510, 30816183, 32528016 and 1 more].
TRIP13 is affected by calcitriol [PMID 21592394]; cobalt dichloride [PMID 19320972, 19376846]; coumestrol [PMID 19167446]; cyclosporin A [PMID 19159671, 25562108]; diazinon [PMID 22964155]; dioxygen [PMID 26516004]; enzyme inhibitor [PMID 23301498]; ethyl methanesulfonate [PMID 23649840]; folic acid [PMID 24657277]; formaldehyde [PMID 23649840]; genistein [PMID 16474171]; ivermectin [PMID 32959892]; leflunomide [PMID 28988120]; methotrexate [PMID 24657277]; methyl methanesulfonate [PMID 23649840, 26011545]; nickel atom [PMID 25583101]; niclosamide [PMID 28284560]; ozone [PMID 32699268]; paracetamol [PMID 22230336]; perfluorooctanoic acid [PMID 36326898]; phenethyl isothiocyanate [PMID 26678675]; picoxystrobin [PMID 33512557]; pirinixic acid [PMID 19710929]; polychlorobiphenyl [PMID 16474171]; potassium chromate [PMID 22079256].
TRIP13 is affected by quercetin [PMID 21632981]; rotenone [PMID 33512557]; silicon dioxide [PMID 23806026]; sodium arsenite [PMID 29301061, 29361514, 30528433, 34032870]; sunitinib [PMID 31533062]; testosterone [PMID 21592394]; troglitazone [PMID 19140230]; tunicamycin [PMID 29453283]; urethane [PMID 28818685]; valproic acid [PMID 19101580, 25979313]; volatile organic compound [PMID 32699268]; zoledronic acid [PMID 24714768].